Factors involved in the regulation of corporal smooth muscle tone
Markers of erectile dysfunction. Kelvin P. Davies, et al. Indian J Urol. 2008 Jul-Sep;24(3):320-328. PMC2684375, F1

Factors involved in the regulation of corporal smooth muscle tone. Agonists such as Sphingosine-1-phosphate (S-1-P), endothelin-1 (ET-1), C-type natriuretic peptide (CNP) Angiotensin-II (Agt-II) bind to their respective membrane receptor on corporal endothelial and smooth muscle cells and activate downstream signaling pathways most commonly through the mechanism using cyclic guanine monophosphate (cGMP) secondary messenger. Peptide agonists are degraded by neutral endopeptidase (NEP). However, in the presence of sialorphin (or the human homologues which act as NEP inhibitors), these agonists potentially have a prolonged effect, activating downstream mechanisms that result in smooth muscle relaxation. Among these downstream activators is Nitric Oxide (NO) synthesized from L-arginine (L-arg) by nitric oxide synthase (NOS) which is predominantly expressed in the endothelial cells. Nitric oxide diffuses into the corporal smooth muscle cells where it activates guanylate cyclase (GC) contributing to the intracellular pool of cGMP. One of the downstream effects of cGMP is the activation of Maxi-K channels though protein kinases (PK). Efflux of potassium from the cells causes hyperpolarization of the smooth muscle cell membrane, inhibiting influx of Ca2+ through calcium channels. Lowered intracellular calcium causes inactivation of myosin light chain kinase (MLCK), thereby promoting smooth muscle relaxation. Activation of the RhoA-GTP pathway inhibits relaxation and results in calcium sensitization. Some markers of endothelial cells, discussed in more detail below, are secreted into the plasma. These include S-1-P, ET-1 and assymetric dimethylarginine (ADMA). GTP = guanosine triphosphate; PKA = protein kinase A; PKC = protein kinase C; PKG = protein kinase G; MLC20 = myosin light chain

Candidate Homo sapiens genes, from OCR of the figure and alias matching: CNP, GC, RHO
